MurC synthetase (UDP-N-acetylmuramate--L-alanine ligase, murC, UniProt A6VB84)

Organism: Pseudomonas paraeruginosa PA7
EC: 6.3.2.8

Function
Cell wall formation.

Reactions catalysed
UDP-N-acetylmuraminate + Adenosine triphosphate + L-Alanine => UDP-N-acetylmuramoyl-L-alanine + Adenosine diphosphate + Phosphate